5-methylphenazine-1-carboxylate 1-monooxygenase
KEGG ortholog K20940
Symbol: phzS
EC: 1.14.13.218

Reactions catalysed
* 5-Methylphenazine-1-carboxylate + NADH + Oxygen <=> Pyocyanine + NAD+ + CO2 + H2O (R11346)
* Phenazine-1-carboxylate + NADH + Oxygen + H+ <=> 1-Hydroxyphenazine + NAD+ + CO2 + H2O (R11578)

Pathways
* Phenazine biosynthesis (map00405)
* Metabolic pathways (map01100)
* Biosynthesis of secondary metabolites (map01110)

Modules
* Pyocyanine biosynthesis, chorismate => pyocyanine (M00835)

Functional classification
* Enzymes > 1. Oxidoreductases > 1.14  Acting on paired donors, with incorporation or reduction of molecular oxygen > 1.14.13  With NADH or NADPH as one donor, and incorporation of one atom of oxygen into the other donor > 1.14.13.218  5-methylphenazine-1-carboxylate 1-monooxygenase

Genes in model organisms
* Pseudomonas aeruginosa PAO1: phzS

Cross-references
* COG: COG0654

References
* Mavrodi DV et al. Functional analysis of genes for biosynthesis of pyocyanin and phenazine-1-carboxamide from Pseudomonas aeruginosa PAO1. J Bacteriol 183:6454-65 (2001) doi:10.1128/JB.183.21.6454-6465.2001
